Salb-GEM: Pyrimidine metabolism
Organism: Streptomyces albus J1074
4 reactions and 5 genes.
The model file names no subsystems; reactions are grouped by the subsystem or pathway that their identifiers have in BiGG, VMH, KEGG or MetaCyc, so a group may be only a fragment of its pathway.

1. dCTP deaminase (DCTPD2), EC 3.5.4.13
   CTP + H2O + H+ → Ammonium + UTP  (cytoplasm)
   Genes: XNR_3130
   Note: Included by getModelFromHomology

2. dihydropyrimidase;5,6-dihydrouracil dihydropyrimidinase;dihydrouracil hydrolase;dihydrouracil amidohydrolase (DHPD), EC 3.5.2.2
   5,6-dihydrouracil + H2O ⇌ 3-ureidopropanoate + H+  (cytoplasm)
   Genes: XNR_0487
   Note: Included by getModelFromHomology

3. beta-ureidopropionase;beta-alanine synthase (BUPN), EC 3.5.1.6
   3-ureidopropanoate + H2O + 2 H+ → beta-Alanine + CO2 + Ammonium  (cytoplasm)
   Genes: XNR_0488
   Note: Included by getModelFromHomology

4. 3-hydroxypropionate:NADP+ oxidoreductase (MSAR), EC 1.1.1.-, 1.1.1.298
   NADP+ + 3-Hydroxypropanoate ⇌ H+ + Malonate semialdehyde + NADPH  (cytoplasm)
   Genes: XNR_3548 or XNR_4141
   Note: Additional reactions based on new genes from KEGG

Genes: XNR_0488, XNR_3130, XNR_0487, XNR_3548, XNR_4141